OptFlux repository model iTT548: Beta-Alanine metabolism
Organism: an organism that the file does not name
2 reactions and 1 gene.

reaction | equation | compartment | EC | gene rule | PMID
R310: beta-alanine:2-oxoglutarate aminotransferase | alpha-Ketoglutaric acid + beta-Alanine <=> L-Glutamate + Malonate semialdehyde | cytoplasm | 2.6.1.19 | TTC0510 | -
R311: malonate-semialdehyde dehydrogenase | Nicotinamide adenine dinucleotide (NAD) + Coenzyme A (CoA) + Malonate semialdehyde => Nicotinamide adenine dinucleotide (NADH) + CO2 + Acetyl-CoA | cytoplasm | 1.2.1.- | - | -